Organism: Homo sapiens
Source: UniProt family, family

Members (7):
1. IRX1, IRX2, IRX3, IRX4, IRX5, IRX6, MKX

Category: TALE/IRO homeobox